Caption: Tissue localization of proteins identified from the starch biosynthesis and degradation pathways. On functional classification of each uniquely identified protein, the tissue-specific protein expression was analyzed from a metabolic pathway perspective (Fig. 5). A focused portion of Fig. 5 is shown where the tissue-specific expression of the starch biosynthesis and degradation pathways is detailed. Enzymes involved in each pathway are in blue. The boxes show in which tissue the enzymes have been found, with green representing detection in leaf, red representing detection in root, and yellow representing detection in seed.
Paper: Proteomic survey of metabolic pathways in rice. Antonius Koller, et al. Proc Natl Acad Sci U S A. 2002 Sep 3;99(18):11969-11974. PMC129378, F2
Pathway figure: Tissue localization of proteins identified from the starch biosynthesis and degradation pathways
